Type: protein
Organism: Homo sapiens

Curated causal relations that act on it:
- RAD23B (Lysine-specific demethylase RAD23B) up-regulates the activity of [this protein] by binding.
  Evidence (PMID 24086043): GG-NER is initiated by the GG-NER specific factor XPC-RAD23B, in some cases with the help of UV-DDB (UV-damaged DNA-binding protein). TC-NER is initiated by RNA polymerase stalled at a lesion with the help of TC-NER specific factors CSA, CSB, and XAB2. Both pathways require the core NER factors to complete the excision process The core NER dual incision reaction has been reconstituted in vitro with purified factors using XPC-RAD23B, TFIIH, XPA, RPA, XPG, and ERCC1-XPF (Aboussekhra et al. 1995; Mu et al. 1995; Araujo et al. 2000). The core NER dual incision reaction has been reconstituted in vitro with purified factors using XPC-RAD23B, TFIIH, XPA, RPA, XPG, and ERCC1-XPF (Aboussekhra et al. 1995; Mu et al. 1995; Araujo et al. 2000). Functional studies revealed that XPC-RAD23B is the initial damage recognition factor in this system, as the presence of XPC-RAD23B is required for assembly of the other core NER factors and progression through the NER pathway both in vitro and in vivo
- ACD (Adrenocortical dysplasia protein homolog) down-regulates the activity of [this protein] by binding; acting in Shelterin complex.
  Evidence (PMID 18680434): The current model for how telomeres repress ATR signaling proposes that POT1/TPP1 prevents the binding of RPA to the single-stranded telomeric DNA
- POT1 (Protection of telomeres protein 1) down-regulates the activity of [this protein] by binding; acting in Shelterin complex.
  Evidence (PMID 18680434): The current model for how telomeres repress ATR signaling proposes that POT1/TPP1 prevents the binding of RPA to the single-stranded telomeric DNA

Regulated entity: RPA3
Identifier: P35244
Protein name: Replication protein A 14 kDa subunit